A lipid-related gene of Danio rerio (LIPID MAPS Proteome Database).

GO function: G-protein coupled receptor activity (IEA)
GO process: immune system process (IEA)
GO component: integral component of membrane (IEA); plasma membrane (IEA)
Domains: G protein-coupled receptor, rhodopsin-like; GPCR, rhodopsin-like, 7TM

Name of this entry: gpr183b, G protein-coupled receptor 183b (Danio rerio).